EC 3.2.1.4: cellulase (BRENDA) (part 28 of 49)
Reaction: endohydrolysis of (1->4)-beta-D-glucosidic linkages in cellulose, lichenin and cereal beta-D-glucans

Subunits (continued):
- x * 36000, SDS-PAGE; Cellulomonas sp. [Fueloep 1996]
- x * 36750, SDS-PAGE; Aquifex aeolicus [Kim 2000]
- x * 36800, calculated, x * 37000, SDS-PAGE of deglycosylated enzyme; Rasamsonia emersonii [Wang 2014]
- x * 37000, SDS-PAGE; Saccharolobus solfataricus [Huang 2005a]
- x * 37000, SDS-PAGE, x * 37508, calculated; Saccharolobus solfataricus [Huang 2005b]
- x * 37000, about, SDS-PAGE; Bacillus sp. SR22 [Dos Santos 2018]
- x * 37300, calculated from sequence; Saccharolobus solfataricus [Maurelli 2008]
- x * 37300, endoglucanase III, SDS-PAGE; Neurospora crassa [Yazdi 1990]
- x * 37508, calculated from sequence; Saccharolobus solfataricus [Huang 2005a]
- x * 38000, SDS-PAGE; Thermotoga maritima, Salipaludibacillus agaradhaerens, Paenibacillus sp. Y2 [Rahman 2002, Hirasawa 2006, Lee 2017]
- x * 38800, calculated; Cytophaga hutchinsonii [Zhu 2016]
- x * 38831, calculation from nucleotide sequence; Aquifex aeolicus [Kim 2000]
- x * 39000, SDS-PAGE; Amphobotrys ricini [Silva 2018]
- x * 40000, CMCase 1, SDS-PAGE; Streptomyces reticuli [Wachinger 1989]
- x * 40000, SDS-PAGE; Beltraniella portoricensis, Lyrodus pedicellatus, Bacillus pumilus, Pyrococcus horikoshii, Bacillus sp. (in: Bacteria) [Baba 2005, Xu 2004, Balasubramanian 2014, Kishishita 2015, Harshvardhan 2013]
- x * 40000, enzyme form EGB, SDS-PAGE; Acetivibrio thermocellus [Robson 1989]
- x * 40000, recombinant His-tagged Rucel5B, SDS-PAGE, x * 38400, about, Rucel5B, sequence calculation; uncultured rumen bacterium [Bao 2011]
- x * 41000, SDS-PAGE; Lysobacter sp., Lysobacter enzymogenes [Ogura 2006, Saraihom 2016]
- x * 41000, endo-beta-1,4-glucanase component YEG2, SDS-PAGE; Reticulitermes speratus [Watanabe 1997]
- x * 41241, calculated from sequuence; Lysobacter sp. [Ogura 2006]
- x * 41500, SDS-PAGE; Ampullaria crossean [Wang 2003]
- x * 42000, SDS-PAGE; Volvariella volvacea, unidentified microorganism, Talaromyces verruculosus [Ding 2001, Voget 2006, Merzlov 2015]
- x * 42000, SDS-PAGE, x * 39100, calculated; Citrobacter farmeri [Bai 2016]
- x * 42000, endo-beta-1,4-glucanase component YEG1, SDS-PAGE; Reticulitermes speratus [Watanabe 1997]
- x * 42000, recombinant enzyme, SDS-PAGE; Ruminiclostridium josui [Fujino 1991]
- x * 42000, truncated enzyme form expressed in Escherichia coli; Ruminococcus albus [Ohara 2000]
- x * 42100, calculated from sequence; unidentified microorganism [Voget 2006]
- x * 43000, SDS-PAGE; Pyrococcus horikoshii [Ando 2002]
- x * 43000, SDS-PAGE and calculated; Phanerodontia chrysosporium [Huy 2016a, Huy 2016b]
- x * 44000, SDS-PAGE; Dolabella auricularia [Anzai 1984]
- x * 44000, endoglucanase EG44, SDS-PAGE; Chrysosporium lucknowense [Bukhtojarov 2004a]
- x * 44230, plus a signal peptide of 21 amino acids, calculated; Trichoderma atroviride [Huang 2017]
- x * 45000, SDS-PAGE; Ruminiclostridium josui, Trichoderma longibrachiatum, Aspergillus aculeatus [Fujino 1989, Saad 2004, Naika 2007]
- x * 45000, endo-beta-1,4-glucanase EG45, SDS-PAGE; Ampullaria crossean [Li 2005]
- x * 45000, endoglucanase II, SDS-PAGE; Trichoderma viride [Voragen 1988, Beldman 1985]
- x * 45000, isoform endoglucanase 1, x * 46500, isoform endoglucanse 2, SDS-PAGE; [Humicola] grisea var. thermoidea [Takashima 1996]
- x * 45450, about, sequence calculation; Cellulomonas fimi [Saxena 2018]
- x * 45561, wild-type enzyme (389 amino acids) expressed with both N(28 residues)- and C(42 residues)-terminal truncations (full length EGPh contains 458 amino acids) with a signal peptide sequence of 28 residues and a C-terminal region involved in anchoring; Pyrococcus horikoshii [Yang 2012]
- x * 46000, including 4 kDa signal peptide, calculated; Trichoderma asperellum [Loc 2016]
- x * 46500, about, sequence calculation; uncultured bacterium [Khalili Ghadikolaei 2018]
- x * 46500, endoglucanase I, SDS-PAGE; Neurospora crassa [Yazdi 1990]
- x * 46700, CenA; Cellulomonas fimi [Cockburn 2010]
- x * 46842, calculated, x * 66000, SDS-PAGE, x * 51475, MALDI-TOF of recombinant protein, x * 47206, MALDI-TOF of recombinant deglycosylated protein; Rasamsonia emersonii [Voutilainen 2010]
- x * 47000, SDS-PAGE; Psacothea hilaris [Sugimura 2003]
- x * 47000, about, sequence calculation, x * 48000, recombinant His6-tagged enzyme, SDS-PAGE; Thermochaetoides thermophila [Hua 2018]
- x * 47000, endoglucanase 47, SDS-PAGE; Fomitopsis palustris [Yoon 2007]
- x * 47000, endoglucanase EG47, SDS-PAGE; Chrysosporium lucknowense [Bukhtojarov 2004b]
- x * 48000, CMCase 2, SDS-PAGE; Streptomyces reticuli [Wachinger 1989]
- x * 48000, deglycosylated Bgl7A, SDS-PAGE, x * 60000-80000, recombinant glycosylated enzyme, SDS-PAGE; Bispora sp. MEY-1 [Luo 2010]
- x * 48000, endoglucanase 2, SDS-PAGE; Trichoderma reesei [Schuelein 1988]
- x * 48250, about, sequence calculation; Cellulomonas fimi [Saxena 2018]
- x * 49500, calculated, x * 50900, SAXS data; Xanthomonas campestris pv. campestris [Rosseto 2016]
- x * 50000, SDS-PAGE; Melanocarpus albomyces [Miettinen-Oinonen 2004b]
- x * 50000, endoglucanase I, SDS-PAGE; Trichoderma viride [Voragen 1988, Beldman 1985]
- x * 50000, endoglucanase IV, SDS-PAGE; Trichoderma viride [Voragen 1988]
- x * 50000, enzymatically active domain, SDS-PAGE; Fibrobacter succinogenes [Malburg 1997]
- x * 51000, endoglucanase EG51, SDS-PAGE; Chrysosporium lucknowense [Bukhtojarov 2004b]
- x * 51400 and x * 57100, without and with signal peptide, respectively, SDS-PAGE; Actinomyces sp. 40 [Kim 2016a]
- x * 52000, calculated; Xanthomonas sp. EC102 [Woo 2014]
- x * 52000, endoglucanase I, SDS-PAGE; Trichoderma reesei [Schuelein 1988]
- x * 52000, endoglucanase VI, SDS-PAGE; Trichoderma viride [Voragen 1988, Beldman 1985]
- x * 52000, recombinant extracellular enzyme, SDS-PAGE; Bacillus subtilis [Yang 2010]
- x * 52200, calculated, x * 60000, SDS-PAGE of recombinant protein; Nilaparvata lugens [Ji 2017]
- x * 52200, recombinant His-tagged enzyme, SDS-PAGE; Pseudoalteromonas sp. DY3 [Basit 2018]
- x * 52700, calculated from sequence; Pseudoalteromonas sp. [Zeng 2006]
- x * 53000, SDS-PAGE; Thermochaetoides thermophila [Raza 2009]
- x * 53000, SDS-PAGE of recombinant protein; Photobacterium panuliri [Deep 2016]
- x * 54000, SDS-PAGE; Bacillus amyloliquefaciens, Mesocentrotus nudus [Lee 2008, Okumura 2010]
- x * 54000, recombinant CelL15, SDS-PAGE; Bacillus subtilis [Li 2009]
- x * 54618, the enzyme contains a catalytic domain belonging to family 9 and a dockering domain, it is a component of the cellulosome, calculation from nucleotide sequence; Ruminiclostridium cellulolyticum [Belaich 2002]
- x * 55000, SDS-PAGE; Syncephalastrum racemosum, Aspergillus niger [Wonganu 2008, Rawat 2015]
- x * 55000, about, recombinant enzyme, SDS-PAGE, x * 52800, about, sequence calculation; Aspergillus glaucus [Li 2018a]
- x * 55000, calculated including His-tag; uncultured microorganism [Cheng 2016]
- x * 55118, calculated from sequence; Bacillus amyloliquefaciens [Lee 2008]
- x * 55400, about, sequence calculation; uncultured archaeon [Suleiman 2019]
- x * 56000, SDS-PAGE; Robillarda sp., Bacillus subtilis [Yoshigi 1988, Kowsalya 2014, Ma 2020]
- x * 56000, enzyme form EGA, SDS-PAGE; Acetivibrio thermocellus [Robson 1989]
- x * 56463, calculation from nucleotide sequence; Orpinomyces joyonii [Ye 2001]
- x * 57000, SDS-PAGE; Humicola insolens, Saccharolobus solfataricus [Hayashida 1988, Maurelli 2008]
- x * 57000, endoglucanase V, SDS-PAGE; Trichoderma viride [Voragen 1988, Beldman 1985]
- x * 58000, SDS-PAGE; Fibrobacter succinogenes, Orpinomyces joyonii [Forano 1994, Ye 2001]
- x * 585000, endoglucanase III, SDS-PAGE; Trichoderma viride [Voragen 1988, Beldman 1985]
- x * 59000, wild.type, x * 49500, mutant lacking the IgG-like domain, SDS-PAGE and calculated; Alicyclobacillus acidocaldarius [Younesi 2016]
- x * 60000, SDS-PAGE; Xylella fastidiosa [Wulff 2006]
- x * 60000, SDS-PAGE and calculated; Paenibacillus sp. M33 [Kanchanadumkerng 2017]
- x * 60000, endoglucanase EG60, SDS-PAGE; Chrysosporium lucknowense [Bukhtojarov 2004b]
- x * 60000, isoform cellobiohydrolase I, and x * 40000, cellobiohydrolase II, SDS-PAGE; Thermochaetoides thermophila [Ganju 1989]
- x * 62000, SDS-PAGE; Bacillus mycoides, Bacillus sp. (in: Bacteria) [Balasubramanian 2012, Zhang 2012]
- x * 62300, calculated, x * 60000, SDS-PAGE; uncultured bacterium [Leis 2015]
- x * 62600, about, recombinant enzyme, sequence calculation; uncultured bacterium [Schroeder 2018]
- x * 63000,SDS-PAGE; Bacillus subtilis [Zafar 2014]
- x * 64000, SDS-PAGE; Ganoderma lucidum [Manavalan 2015]
- x * 65000, SDS-PAGE; Aspergillus tubingensis [Prajapati 2018]
- x * 65000, enzyme form EGD, SDS-PAGE; Acetivibrio thermocellus [Robson 1989]
- x * 65100, calculated; Cytophaga hutchinsonii [Zhu 2016]
- x * 66000, enzyme form EGB, SDS-PAGE; Acetivibrio thermocellus [Robson 1989]
- x * 67103, calculation from nucleotide sequence; Ruminococcus albus [Ohara 2000]
- x * 68000, SDS-PAGE; Marinobacter sp. [Shanmughapriya 2009]
- x * 69000, SDS-PAGE; Thermothielavioides terrestris [Kvesitadze 1995]
- x * 70000, 1,4-beta-glucanase II, SDS-PAGE; Pisum sativum [MacLachlan 1988]
- x * 70000, SDS-PAGE; Bellamya chinensis laeta [Ueda 2016]
- x * 76000, SDS-PAGE; Acetivibrio thermocellus [Romaniec 1992]
- x * 78100, SDS-PAGE; Trichoderma koningii [Ge 2015]
- x * 80000, SDS-PAGE; Bacillus sp. (in: Bacteria), Bacillus vallismortis [Kim 2005, Gaur 2015]
- x * 93800, calculation from nucleotide sequence; Ruminiclostridium cellulolyticum [Gaudin 2000]
- x * 94000, SDS-PAGE; Desulfurococcaceae archaeon EBI-244 [Graham 2011]
- x * 94000, recombinant enzyme, SDS-PAGE; Ruminiclostridium cellulolyticum [Gaudin 2000]
- x * 96000, SDS-PAGE; Artemia salina [Zin 2014]
- x * 96798, calculated from sequence; Cellulomonas flavigena [Mejia-Castillo 2008]
- x * 98466, calculated; Alicyclobacillus vulcanalis [Boyce 2015]
- x* 40600, calculated from sequence; Trametes hirsuta [Nozaki 2007]
- dimer (1 * 22000 + 1 * 32000, SDS-PAGE); Athelia rolfsii [Lachke 1988]
- dimer (2 * 35500, endo-beta-1,4-glucanase E1, E2 and E3, SDS-PAGE); Bacillus subtilis [Aa 1994]
- dimer (Bx-ENG-2 exists in a glycosylated dimeric form); Bursaphelenchus xylophilus [Shibuya 2008]
- dimer (Bx-ENG-3 exists in a glycosylated dimeric form); Bursaphelenchus xylophilus [Shibuya 2008]
- monomer; Cryptococcus sp. S-2, Bacillus sp. (in: Bacteria) [Thongekkaew 2008, Saleem 2008]
- monomer (1 * 26000, SDS-PAGE); Aspergillus niger [Hurst 1977]
- monomer (1 * 27000, SDS-PAGE); Mucor circinelloides [Saha 2004]
- monomer (1 * 34000, cellulase III); Thermoascus aurantiacus [Tong 1980]

References:
[Voragen 1988] Voragen, A.G.J.; Beldman, G.; Rombouts, F.M. Cellulases of a mutant strain of Trichoderma viride QM 9414 (1988), Methods Enzymol., 160, 243-251.
[Hayashida 1988] Hayashida, S.; Ohta, K.; Mo, K. Cellulases of Humicola insolens and Humicola grisea (1988), Methods Enzymol., 160, 323-332.
[Beldman 1985] Beldman, G.; Searle-Van Leeuwen, M.F.; Rombouts, F.M.; Voragen, F.G.J. The cellulase of Trichoderma viride. Purification, characterization and comparison of all detectable endoglucanases, exoglucanases and beta-glucosidases (1985), Eur. J. Biochem., 146, 301-308.
[Yazdi 1990] Yazdi, M.T.; Radford, A.; Keen, J.N.; Woodward, J.R. Cellulase production by Neurospora crassa: purification and characterization of cellulolytic enzymes (1990), Enzyme Microb. Technol., 12, 120-123.
[Forano 1994] Forano, E.; Broussolle, V.; Gaudet, G.; Bryant, J.A. Molecular cloning, expression, and characterization of a new endoglucanase gene from Fibrobacter succinogenes S85 (1994), Curr. Microbiol., 28, 7-14.
[Robson 1989] Robson, L.M.; Chambliss, G.H. Cellulases of bacterial origin (1989), Enzyme Microb. Technol., 11, 626-644.
[Wachinger 1989] Wachinger, G.; Bronnenmeier, K.; Staudenbauer, W.L.; Schrempf, H. Identification of mycelium-associated cellulase from Streptomyces reticuli (1989), Appl. Environ. Microbiol., 55, 2653-2657.
[Fujino 1989] Fujino, T.; Sukhumavasi, J.; Sasaki, T.; Ohmiya, K.; Shimizu, S. Purification and properties of an endo-1,4-beta-glucanase from Clostridium josui (1989), J. Bacteriol., 171, 4076-4079.
[MacLachlan 1988] MacLachlan, G. beta-Glucanases from Pisum sativum (1988), Methods Enzymol., 160, 382-391.
[Fujino 1991] Fujino, T.; Ohmiya, K. Cloning of the celB gene encoding endo-1,4-beta-glucanase-2 from Clostridium josui in Escherichia coli and the properties of the translated product (1991), J. Ferment. Bioeng., 72, 422-425.
[Schuelein 1988] Schuelein, M. Cellulases of Trichoderma reesei (1988), Methods Enzymol., 160, 234-242.
[Lachke 1988] Lachke, A.H.; Deshpande, M.V. Sclerotium rolfsii: status in cellulase research (1988), FEMS Microbiol. Rev., 54, 177-194.
[Aa 1994] Aa, K.; Flengsrud, R.; Lindahl, V.; Tronsmo, A. Characterization of production and enzyme properties of an endo-beta-1,4-glucanase from Bacillus subtilis CK-2 isolated from compost soil (1994), Antonie van Leeuwenhoek, 66, 319-326.
[Yoshigi 1988] Yoshigi, N.; Taniguchi, H.; Sasaki, T. Purification and properties of a new endo-cellulase from Robillarda sp. Y-20 (1988), Agric. Biol. Chem., 52, 1389-1396.
[Anzai 1984] Anzai, H.; Nisizawa, K.; Matsuda, K. Purification and characterization of a cellulase from Dolabella auricularia (1984), J. Biochem., 96, 1381-1390.
[Hurst 1977] Hurst, P.L.; Nielsen, J.; Sullivan, P.A.; Shepherd, M.G. Purification and properties of a cellulase from Aspergillus niger (1977), Biochem. J., 165, 33-41.
[Malburg 1997] Malburg, S.R.C.; Malburg, L.M.; Liu, T.; Iyo, A.H.; Forsberg, C.W. Catalytic properties of the cellulose-binding endoglucanase F from Fibrobacter succinogenes S85 (1997), Appl. Environ. Microbiol., 63, 2449-2453.
[Fueloep 1996] Fueloep, L.; Tran, S.L.P.; Pragai, Z.; Felfoeldi, F.; Ponyi, T. Cloning and expression of a beta-1,4-endoglucanase gene from Cellulomonas sp. CelB7 in Escherichia coli. Purification and characterization of the recombinant enzyme (1996), FEMS Microbiol. Lett., 145, 355-360.
[Watanabe 1997] Watanabe, H.; Nakamura, M.; Tokuda, G.; Yamaoka, I.; Scrivener, A.M.; Noda, H. Site of secretion and properties of endogenous endo-beta-1,4-glucanase components from Reticulitermes speratus (Kolbe), a Japanese subterranean termite (1997), Insect Biochem. Mol. Biol., 27, 305-313.
[Romaniec 1992] Romaniec, M.P.M.; Fauth, U.; Kobayashi, T.; Huskisson, N.S.; Barker, P.J.; Demain, A.L. Purification and characterization of a new endoglucanase from Clostridium thermocellum (1992), Biochem. J., 283, 69-73.
[Kim 2000] Kim, J.O.; Park, S.R.; Lim, W.J.; Ryu, S.K.; Kim, M.K.; An, C.L.; Cho, S.J.; Park, Y.W.; Kim, J.H.; Yun, H.D. Cloning and characterization of thermostable endoglucanase (Cel8Y) from the hyperthermophilic Aquifex aeolicus VF5 (2000), Biochem. Biophys. Res. Commun., 279, 420-426.
[Ohara 2000] Ohara, H.; Noguchi, J.; Karita, S.; Kimura, T.; Sakka, K.; Ohmiya, K. Sequence of egV and properties of EgV, a Ruminococcus albus endoglucanase containing a dockerin domain (2000), Biosci. Biotechnol. Biochem., 64, 80-88.
[Ding 2001] Ding, S.J.; Ge, W.; Buswell, J.A. Endoglucanase I from the edible straw mushroom,Volvariella volvacea: purification, characterization, cloning and expression (2001), Eur. J. Biochem., 268, 5687-5695.
[Sugimura 2003] Sugimura, M.; Watanabe, H.; Lo, N.; Saito, H. Purification, characterization, cDNA cloning and nucleotide sequencing of a cellulase from the yellow-spotted longicorn beetle, Psacothea hilaris (2003), Eur. J. Biochem., 270, 3455-3460.
[Ye 2001] Ye, X.Y.; Ng, T.B.; Cheng, K.J. Purification and characterization of a cellulase from the ruminal fungus Orpinomyces joyonii cloned in Escherichia coli (2001), Int. J. Biochem. Cell Biol., 33, 87-94.
[Rahman 2002] Rahman, M.; Bhuiyan, S.H.; Nirasawa, S.; Kitaoka, M.; Hayashi, K. Characterization of an endo-beta-1,4-glucanase of Thermotoga maritima expressed in Escherichia coli (2002), J. Appl. Glycosci., 49, 487-495.
[Gaudin 2000] Gaudin, C.; Belaich, A.; Champ, S.; Belaich, J.P. CelE, a multidomain cellulase from Clostridium cellulolyticum: a key enzyme in the cellulosome? (2000), J. Bacteriol., 182, 1910-1915.
[Belaich 2002] Belaich, A.; Parsiegla, G.; Gal, L.; Villard, C.; Haser, R.; Belaich, J.P. Cel9M, a new family 9 cellulase of the Clostridium cellulolyticum cellulosome (2002), J. Bacteriol., 184, 1378-1384.
[Wang 2003] Wang, J.; Ding, M.; Li, Y.H.; Chen, Q.X.; Xu, G.J.; Zhao, F.K. A monovalent anion affected multi-functional cellulase EGX from the mollusca,Ampullaria crossean (2003), Protein Expr. Purif., 31, 108-114.
[Li 2005] Li, Y.H.; Guo, R.; Yin, Q.Y.; Ding, M.; Zhang, S.L.; Xu, G.J.; Zhao, F.K. Purification and characterization of two endo-beta-1,4-glucanases from mollusca, Ampullaria crossean (2005), Acta Biochim. Biophys. Sin., 37, 702-708.
[Bukhtojarov 2004a] Bukhtojarov, F.E.; Ustinov, B.B.; Salanovich, T.N.; Antonov, A.I.; Gusakov, A.V.; Okunev, O.N.; Sinitsyn, A.P. Cellulase complex of the fungus Chrysosporium lucknowense: isolation and characterization of endoglucanases and cellobiohydrolases (2004), Biochemistry, 69, 542-551.
[Bukhtojarov 2004b] Bukhtojarov, F.E.; Ustinov, B.B.; Salanovich, T.N.; Antonov, A.I.; Gusakov, A.V.; Okunev, O.N.; Sinitsyn, A.P. Cellulase complex of the fungus Chrysosporium lucknowense: isolation and characterization of endoglucanases and cellobiohydrolases (2004), Biokhimiya, 69, 542-551.
[Baba 2005] Baba, Y.; Shimonaka, A.; Koga, J.; Murashima, K.; Kubota, H.; Kono, T. Purification and characterization of a new endo-1,4-beta-D-glucanase from Beltraniella portoricensis (2005), Biosci. Biotechnol. Biochem., 69, 1198-1201.
[Kim 2005] Kim, J.Y.; Hur, S.H.; Hong, J.H. Purification and characterization of an alkaline cellulase from a newly isolated alkalophilic Bacillus sp. HSH-810 (2005), Biotechnol. Lett., 27, 313-316.
[Zeng 2006] Zeng, R.; Xiong, P.; Wen, J. Characterization and gene cloning of a cold-active cellulase from a deep-sea psychrotrophic bacterium Pseudoalteromonas sp. DY3 (2006), Extremophiles, 10, 79-82.
[Xu 2004] Xu, P.; Distel, D.L. Purification and characterization of an endo-1,4-beta-D-glucanase from the cellulolytic system of the wood-boring marine mollusk Lyrodus pedicellatus (Bivalvia: Teredinidae) (2004), Mar. Biol., 144, 947-953.
[Saad 2004] Saad, R.R.; Fawzi, E.M. Purification and some properties of an extracellular 1,4-beta-endoglucanase from Trichoderma longibrachiatum (2004), New Egypt. J. Microbiol., 8, 1-9.
[Saha 2004] Saha, B.C. Production, purification and properties of endoglucanase from a newly isolated strain of Mucor circinelloides (2004), Proc. Biochem., 39, 1871-1876.
[Hirasawa 2006] Hirasawa, K.; Uchimura, K.; Kashiwa, M.; Grant, W.D.; Ito, S.; Kobayashi, T.; Horikoshi, K. Salt-activated endoglucanase of a strain of alkaliphilic Bacillus agaradhaerens (2006), Antonie van Leeuwenhoek, 89, 211-219.
[Lee 2008] Lee, Y.J.; Kim, B.K.; Lee, B.H.; Jo, K.I.; Lee, N.K.; Chung, C.H.; Lee, Y.C.; Lee, J.W. Purification and characterization of cellulase produced by Bacillus amyoliquefaciens DL-3 utilizing rice hull (2008), Biores. Technol., 99, 378-386.
[Ogura 2006] Ogura, J.; Toyoda, A.; Kurosawa, T.; Chong, A.L.; Chohnan, S.; Masaki, T. Purification, characterization, and gene analysis of cellulase (Cel8A) from Lysobacter sp. IB-9374 (2006), Biosci. Biotechnol. Biochem., 70, 2420-2428.
[Nozaki 2007] Nozaki, K.; Seki, T.; Matsui, K.; Mizuno, M.; Kanda, T.; Amano, Y. Structure and characteristics of an endo-beta-1,4-glucanase, isolated from Trametes hirsuta, with high degradation to crystalline cellulose (2007), Biosci. Biotechnol. Biochem., 71, 2375-2382.
[Mejia-Castillo 2008] Mejia-Castillo, T.; Hidalgo-Lara, M.E.; Brieba, L.G.; Ortega-Lopez, J. Purification, characterization and modular organization of a cellulose-binding protein, CBP105, a processive beta-1,4-endoglucanase from Cellulomonas flavigena (2008), Biotechnol. Lett., 30, 681-687.
[Wulff 2006] Wulff, N.A.; Carrer, H.; Pascholati, S.F. Expression and purification of cellulase Xf818 from Xylella fastidiosa in Escherichia coli (2006), Curr. Microbiol., 53, 198-203.
[Naika 2007] Naika, G.S.; Kaul, P.; Prakash, V. Purification and characterization of a new endoglucanase from Aspergillus aculeatus (2007), J. Agric. Food Chem., 55, 7566-7572.
[Voget 2006] Voget, S.; Steele, H.L.; Streit, W.R. Characterization of a metagenome-derived halotolerant cellulase (2006), J. Biotechnol., 126, 26-36.
[Yoon 2007] Yoon, J.J.; Cha, C.J.; Kim, Y.S.; Son, D.W.; Kim, Y.K. The brown-rot basidiomycete Fomitopsis palustris has the endo-glucanases capable of degrading microcrystalline cellulose (2007), J. Microbiol. Biotechnol., 17, 800-805.
[Wonganu 2008] Wonganu, B.; Pootanakit, K.; Boonyapakron, K.; Champreda, V.; Tanapongpipat, S.; Eurwilaichitr, L. Cloning, expression and characterization of a thermotolerant endoglucanase from Syncephalastrum racemosum (BCC18080) in Pichia pastoris (2008), Protein Expr. Purif., 58, 78-86.
[Shibuya 2008] Shibuya, H.; Kikuchi, T. Purification and characterization of recombinant endoglucanases from the pine wood nematode Bursaphelenchus xylophilus (2008), Biosci. Biotechnol. Biochem., 72, 1325-1332.
[Maurelli 2008] Maurelli, L.; Giovane, A.; Esposito, A.; Moracci, M.; Fiume, I.; Rossi, M.; Morana, A. Evidence that the xylanase activity from Sulfolobus solfataricus Oalpha is encoded by the endoglucanase precursor gene (sso1354) and characterization of the associated cellulase activity (2008), Extremophiles, 12, 689-700.
[Thongekkaew 2008] Thongekkaew, J.; Ikeda, H.; Masaki, K.; Iefuji, H. An acidic and thermostable carboxymethyl cellulase from the yeast Cryptococcus sp. S-2: purification, characterization and improvement of its recombinant enzyme production by high cell-density fermentation of Pichia pastoris (2008), Protein Expr. Purif., 60, 140-146.
[Saleem 2008] Saleem, M.; Akhtar, M.S.; Yasmin, R.; Zahid, M.; Malik, N.N.; Afzal, M.; Rajoka, M.I. Production, purification and characterization of beta-1,4-endoglucanase from a novel bacterial strain CTP-09 of a Bacillus sp (2008), Protein Pept. Lett., 15, 402-410.
[Shanmughapriya 2009] Shanmughapriya, S.; Kiran, G.S.; Selvin, J.; Thomas, T.A.; Rani, C. Optimization, purification, and characterization of extracellular mesophilic alkaline cellulase from sponge-associated Marinobacter sp. MSI032 (2009), Appl. Biochem. Biotechnol., 162, 625-640.
[Luo 2010] Luo, H.; Yang, J.; Yang, P.; Li, J.; Huang, H.; Shi, P.; Bai, Y.; Wang, Y.; Fan, Y.; Yao, B. Gene cloning and expression of a new acidic family 7 endo-beta-1,3-1,4-glucanase from the acidophilic fungus Bispora sp. MEY-1 (2010), Appl. Microbiol. Biotechnol., 85, 1015-1023.
[Li 2009] Li, W.; Huan, X.; Zhou, Y.; Ma, Q.; Chen, Y. Simultaneous cloning and expression of two cellulase genes from Bacillus subtilis newly isolated from Golden Takin (Budorcas taxicolor Bedfordi) (2009), Biochem. Biophys. Res. Commun., 383, 397-400.
[Okumura 2010] Okumura, F.; Kameda, H.; Ojima, T.; Hatakeyama, S. Expression of recombinant sea urchin cellulase SnEG54 using mammalian cell lines (2010), Biochem. Biophys. Res. Commun., 395, 352-355.
[Cockburn 2010] Cockburn, D.W.; Vandenende, C.; Clarke, A.J. Modulating the pH-activity profile of cellulase by substitution: replacing the general base catalyst aspartate with cysteinesulfinate in cellulase A from Cellulomonas fimi (2010), Biochemistry, 49, 2042-2050.
[Yang 2010] Yang, D.; Weng, H.; Wang, M.; Xu, W.; Li, Y.; Yang, H. Cloning and expression of a novel thermostable cellulase from newly isolated Bacillus subtilis strain I15 (2010), Mol. Biol. Rep., 37, 1923-1929.
[Bao 2011] Bao, L.; Huang, Q.; Chang, L.; Zhou, J.; Lu, H. Screening and characterization of a cellulase with endocellulase and exocellulase activity from yak rumen metagenome (2011), J. Mol. Catal. B, 73, 104-110.
[Graham 2011] Graham, J.E.; Clark, M.E.; Nadler, D.C.; Huffer, S.; Chokhawala, H.A.; Rowland, S.E.; Blanch, H.W.; Clark, D.S.; Robb, F.T. Identification and characterization of a multidomain hyperthermophilic cellulase from an archaeal enrichment (2011), Nat. Commun., 2, 375.
[Yang 2012] Yang, T.C.; Legault, S.; Kayiranga, E.A.; Kumaran, J.; Ishikawa, K.; Sung, W.L. The N-terminal beta-sheet of the hyperthermophilic endoglucanase from Pyrococcus horikoshii is critical for thermostability (2012), Appl. Environ. Microbiol., 78, 3059-3067.
[Ando 2002] Ando, S.; Ishida, H.; Kosugi, Y.; Ishikawa, K. Hyperthermostable endoglucanase from Pyrococcus horikoshii (2002), Appl. Environ. Microbiol., 68, 430-433.
[Huang 2005a] Huang, Y.; Krauss, G.; Cottaz, S.; Driguez, H.; Lipps, G. A highly acid-stable and thermostable endo-beta-glucanase from the thermoacidophilic archaeon Sulfolobus solfataricus (2005), Biochem. J., 385, 581-588.
[Balasubramanian 2012] Balasubramanian, N.; Toubarro, D.; Teixeira, M.; Simos, N. Purification and biochemical characterization of a novel thermo-stable carboxymethyl cellulase from Azorean isolate Bacillus mycoides S122C (2012), Appl. Biochem. Biotechnol., 168, 2191-2204.
[Wang 2014] Wang, K.; Luo, H.; Bai, Y.; Shi, P.; Huang, H.; Xue, X.; Yao, B. A thermophilic endo-1,4-beta-glucanase from Talaromyces emersonii CBS394.64 with broad substrate specificity and great application potentials (2014), Appl. Microbiol. Biotechnol., 98, 7051-7060.
[Zin 2014] Zin, H.W.; Park, K.H.; Choi, T.J. Purification and characterization of a carboxymethyl cellulase from Artemia salina (2014), Biochem. Biophys. Res. Commun., 443, 194-199.
[Zhang 2012] Zhang, G.; Li, S.; Xue, Y.; Mao, L.; Ma, Y. Effects of salts on activity of halophilic cellulase with glucomannanase activity isolated from alkaliphilic and halophilic Bacillus sp. BG-CS10 (2012), Extremophiles, 16, 35-43.
[Balasubramanian 2014] Balasubramanian, N.; Simoes, N. Bacillus pumilus S124A carboxymethyl cellulase; a thermo stable enzyme with a wide substrate spectrum utility (2014), Int. J. Biol. Macromol., 67, 132-139.
[Kishishita 2015] Kishishita, S.; Fujii, T.; Ishikawa, K. Heterologous expression of hyperthermophilic cellulases of archaea Pyrococcus sp. by fungus Talaromyces cellulolyticus (2015), J. Ind. Microbiol. Biotechnol., 42, 137-141.
[Harshvardhan 2013] Harshvardhan, K.; Mishra, A.; Jha, B. Purification and characterization of cellulase from a marine Bacillus sp. H1666: A potential agent for single step saccharification of seaweed biomass (2013), J. Mol. Catal. B, 93, 51-56.
[Rawat 2015] Rawat, R.; Kumar, S.; Chadha, B.S.; Kumar, D.; Oberoi, H.S. An acidothermophilic functionally active novel GH12 family endoglucanase from Aspergillus niger HO: purification, characterization and molecular interaction studies (2015), Antonie Van Leeuwenhoek, 107, 103-117.
[Boyce 2015] Boyce, A.; Walsh, G. Characterisation of a novel thermostable endoglucanase from Alicyclobacillus vulcanalis of potential application in bioethanol production (2015), Appl. Microbiol. Biotechnol., 99, 7515-7525.
[Kim 2016a] Kim, S.C.; Kang, S.H.; Choi, E.Y.; Hong, Y.H.; Bok, J.D.; Kim, J.Y.; Lee, S.S.; Choi, Y.J.; Choi, I.S.; Cho, K.K. Cloning and characterization of an endoglucanase gene from Actinomyces sp. Korean Native Goat 40 (2016), Asian-Australas. J. Anim. Sci., 29, 126-133.
[Gaur 2015] Gaur, R.; Tiwari, S. Isolation, production, purification and characterization of an organic-solvent-thermostable alkalophilic cellulase from Bacillus vallismortis RG-07 (2015), BMC Biotechnol., 15, 19.
[Leis 2015] Leis, B.; Heinze, S.; Angelov, A.; Pham, V.T.; Thuermer, A.; Jebbar, M.; Golyshin, P.N.; Streit, W.R.; Daniel, R.; Liebl, W. Functional screening of hydrolytic activities reveals an extremely thermostable cellulase from a deep-sea archaeon (2015), Front. Bioeng. Biotechnol., 3, 95.
[Kowsalya 2014] Kowsalya, R.; Gurusamy, R. Optimization, purification and characterization of thermostable cellulase from Bacillus subtilis KG10 isolated from virgin forest of Kovai Kutralam, Coimbatore, India (2014), Int. J. Pharm. Bio. Sci., 5, B432-B448.
[Manavalan 2015] Manavalan, T.; Manavalan, A.; Thangavelu, K.P.; Heese, K. Characterization of a novel endoglucanase from Ganoderma lucidum (2015), J. Basic Microbiol., 55, 761-771.
[Huy 2016a] Huy, N.D.1; Nguyen, C.L.; Park, H.S.; Loc, N.H.; Choi, M.S.; Kim, D.H.; Seo, J.W.; Park, S.M. Characterization of a novel manganese dependent endoglucanase belongs in GH family 5 from Phanerochaete chrysosporium (2016), J. Biosci. Bioeng., 121, 154-159.
[Ge 2015] Ge, F.; Shi, B.; Tang, Y.; zhu, L.; Tao, Y. Isolation, purification, and enzymatic properties of cellulase system in mutant strain Trichoderma koningii SG0026 (2015), Mod. Food Sci. Technol., 31, 149-155.
[Zafar 2014] Zafar, M.; Ahmed, S.; Khan, M.I.; Jamil, A. Recombinant expression and characterization of a novel endoglucanase from Bacillus subtilis in Escherichia coli (2014), Mol. Biol. Rep., 41, 3295-3302.
[Woo 2014] Woo, M.H.; Chang, Y.H.; Lee, H.S.; Pak, P.J.; Kim, J.S.; Chung, N. First thermostable endo-beta-1,4-glucanase from newly isolated Xanthomonas sp. EC102 (2014), Protein J., 33, 110-117.
[Tong 1980] Tong, C.C.; Cole, A.L.; Shepherd, M.G. Purification and properties of the cellulases from the thermophilic fungus Thermoascus aurantiacus (1980), Biochem. J., 191, 83-94.
[Raza 2009] Raza, M.; Shafiq-Ur-Rehma, S. Production and characterization of endo-beta-1,4-glucanase from thermophilic fungus (2009), Afr. J. Biotechnol., 8, 3297-3302 .
[Kvesitadze 1995] Kvesitadze, E.; Lomitashvili, T.; Khutsishvili, M.; Lamed, R.; Bayer, E. Isolation and properties of a thermostable endoglucanase from a thermophilic mutant strain of Thielavia terrestris (1995), Appl. Biochem. Biotechnol., 50, 137-143 .
[Huang 2005b] Huang, Y.; Krauss, G.; Cottaz, S.; Driguez, H.; Lipps, G. A highly acid-stable and thermostable endo-beta-glucanase from the thermoacidophilic archaeon Sulfolobus solfataricus (2005), Biochem. J., 15, 581-588 .
[Merzlov 2015] Merzlov, D.A.; Zorov, I.N.; Dotsenko, G.S.; Denisenko, Y.A.; Rozhkova, A.M.; Satrutdinov, A.D.; Rubtsova, E.A.; Kondratieva, E.G.; Sinitsyn, A.P. Properties of enzyme preparations and homogeneous enzymes - endoglucanases EG2 Penicillium verruculosum and LAM Myceliophthora thermophila (2015), Biochemistry (Moscow), 80, 473-482 .
[Ganju 1989] Ganju, R.K.; Murthy, S.K.; Vithayathil, P.J. Purification and characterization of two cellobiohydrolases from Chaetomium thermophile var. coprophile (1989), Biochim. Biophys. Acta, 993, 266-274 .
[Takashima 1996] Takashima, S.; Nakamura, A.; Masaki, H.; Uozumi, T. Purification and characterization of cellulases from Humicola grisea (1996), Biosci. Biotechnol. Biochem., 60, 77-82 .
[Miettinen-Oinonen 2004b] Miettinen-Oinonen, A.; Londesborough, J.; Joutsjoki, V.; Lantto, R.; Vehmaanpera, J. Three cellulases from Melanocarpus albomyces for textile treatment at neutral pH (2004), Enzyme Microb. Technol., 34, 332-341 .
[Huy 2016b] Huy, N.D.; Nguyen, C.L.; Park, H.S.; Loc, N.H.; Choi, M.S.; Kim, D.H.; Seo, J.W.; Park, S.M. Characterization of a novel manganese dependent endoglucanase belongs in GH family 5 from Phanerochaete chrysosporium (2016), J. Biosci. Bioeng., 121, 154-159 .
[Voutilainen 2010] Voutilainen, S.; Murray, P.; Tuohy, M.; Koivula, A. Expression of Talaromyces emersonii cellobiohydrolase Cel7A in Saccharomyces cerevisiae and rational mutagenesis to improve its thermostability and activity (2010), Protein Eng. Des. Sel., 23, 69-79 .
[Saraihom 2016] Saraihom, S.; Kobayashi, D.; Lotrakul, P.; Prasongsuk, S.; Eveleigh, D.; Punnapayak, H. First report of a tropical Lysobacter enzymogenes producing bifunctional endoglucanase activity towards carboxymethylcellulose and chitosan (2016), Ann. Microbiol., 66, 907-919 .
[Deep 2016] Deep, K.; Poddar, A.; Das, S. Cloning, overexpression, and characterization of halostable, solvent-tolerant novel beta-endoglucanase from a marine bacterium Photobacterium panuliri LBS5T (DSM 27646T) (2016), Appl. Biochem. Biotechnol., 178, 695-709 .
[Huang 2017] Huang, X.M.; Li, Q.Q.; Chen, X.L.; Fan, J.X.; Xu, X.H.; Sun, X.D.; Li, D.Y.; Zhao, H.X. Expression and characteristics of an endoglucanase from Trichoderma atroviride (TaEGII) in Saccharomyces cerevisiae (2017), Appl. Biochem. Biotechnol., 182, 1158-1170 .
[Zhu 2016] Zhu, Y.; Han, L.; Hefferon, K.L.; Silvaggi, N.R.; Wilson, D.B.; McBride, M.J. Periplasmic Cytophaga hutchinsonii endoglucanases are required for use of crystalline cellulose as the sole source of carbon and energy (2016), Appl. Environ. Microbiol., 82, 4835-4845 .
[Loc 2016] Loc, N.; Ngoc, L.; Quang, H.; Huy, N.; Luong, N. Cloning and expression of two genes coding endo-beta-1,4-glucanases from Trichoderma asperellum PQ34 in Pichia pastoris (2016), Chem. Papers, 70, 284-293 .
[Rosseto 2016] Rosseto, F.R.; Manzine, L.R.; de Oliveira Neto, M.; Polikarpov, I. Biophysical and biochemical studies of a major endoglucanase secreted by Xanthomonas campestris pv. campestris (2016), Enzyme Microb. Technol., 91, 1-7 .
[Lee 2017] Lee, J.; Seo, G.; An, S.; Kim, H. A cold-active acidophilic endoglucanase of Paenibacillus sp. Y2 isolated from soil in an alpine region (2017), J. Appl. Biol. Chem., 60, 257-263 .
[Kanchanadumkerng 2017] Kanchanadumkerng, P.; Sakka, M.; Sakka, K.; Wiwat, C. Characterization of endoglucanase from Paenibacillus sp. M33, a novel isolate from a freshwater swamp forest (2017), J. Basic Microbiol., 57, 121-131 .
[Younesi 2016] Younesi, F.; Pazhang, M.; Najavand, S.; Rahimizadeh, P.; Akbarian, M.; Mohammadian, M.; Khajeh, K. Deleting the Ig-like domain of Alicyclobacillus acidocaldarius endoglucanase Cel9A causes a simultaneous increase in the activity and stability (2016), Mol. Biotechnol., 58, 12-21 .
[Ueda 2016] Ueda, M.; Maruyama, T.; Kawasaki, K.; Nakazawa, M.; Sakaguchi, M. Purification, characterization, and gene cloning of a cold-adapted endo-1,4-beta-glucanase from Bellamya chinensis laeta (2016), Mol. Biotechnol., 58, 241-250 .
[Bai 2016] Bai, X.; Yuan, X.; Wen, A.; Li, J.; Bai, Y.; Shao, T. Cloning, expression and characterization of a cold-adapted endo-1, 4-beta-glucanase from Citrobacter farmeri A1, a symbiotic bacterium of Reticulitermes labralis (2016), PeerJ, 2016, e2679 .
[Ji 2017] Ji, R.; Ye, W.; Chen, H.; Zeng, J.; Li, H.; Yu, H.; Li, J.; Lou, Y. A salivary endo-beta-1,4-glucanase acts as an effector that enables the brown planthopper to feed on rice (2017), Plant Physiol., 173, 1920-1932 .
[Cheng 2016] Cheng, J.; Huang, S.; Jiang, H.; Zhang, Y.; Li, L.; Wang, J.; Fan, C. Isolation and characterization of a non-specific endoglucanase from a metagenomic library of goat rumen (2016), World J. Microbiol. Biotechnol., 32, 1-8 .
[Suleiman 2019] Suleiman, M.; Schroeder, C.; Klippel, B.; Schaefers, C.; Krueger, A.; Antranikian, G. Extremely thermoactive archaeal endoglucanase from a shallow marine hydrothermal vent from Vulcano Island (2019), Appl. Microbiol. Biotechnol., 103, 1267-1274 .
[Saxena 2018] Saxena, H.; Hsu, B.; de Asis, M.; Zierke, M.; Sim, L.; Withers, S.G.; Wakarchuk, W. Characterization of a thermostable endoglucanase from Cellulomonas fimi ATCC484 (2018), Biochem. Cell Biol., 96, 68-76 .
[Prajapati 2018] Prajapati, B.P.; Kumar Suryawanshi, R.; Agrawal, S.; Ghosh, M.; Kango, N. Characterization of cellulase from Aspergillus tubingensis NKBP-55 for generation of fermentable sugars from agricultural residues (2018), Biores. Technol., 250, 733-740 .
[Silva 2018] Silva, T.P.; de Albuquerque, F.S.; Dos Santos, C.W.V.; Franco, M.; Caetano, L.C.; Pereira, H.J.V. Production, purification, characterization and application of a new halotolerant and thermostable endoglucanase of Botrytis ricini URM 5627 (2018), Biores. Technol., 270, 263-269 .
[Khalili Ghadikolaei 2018] Khalili Ghadikolaei, K.; Gharechahi, J.; Haghbeen, K.; Akbari Noghabi, K.; Hosseini Salekdeh, G.; Shahbani Zahiri, H. A cold-adapted endoglucanase from camel rumen with high catalytic activity at moderate and low temperatures an anomaly of truly cold-adapted evolution in a mesophilic environment (2018), Extremophiles, 22, 315-326 .
[Li 2018a] Li, Z.; Pei, X.; Zhang, Z.; Wei, Y.; Song, Y.; Chen, L.; Liu, S.; Zhang, S.H. The unique GH5 cellulase member in the extreme halotolerant fungus Aspergillus glaucus CCHA is an endoglucanase with multiple tolerance to salt, alkali and heat prospects for straw degradation applications (2018), Extremophiles, 22, 675-685 .
[Basit 2018] Basit, A.; Liu, J.; Miao, T.; Zheng, F.; Rahim, K.; Lou, H.; Jiang, W. Characterization of two endo-beta-1, 4-xylanases from Myceliophthora thermophila and their saccharification efficiencies, synergistic with commercial cellulase (2018), Front. Microbiol., 9, 233 .
[Hua 2018] Hua, C.; Li, W.; Han, W.; Wang, Q.; Bi, P.; Han, C.; Zhu, L. Characterization of a novel thermostable GH7 endoglucanase from Chaetomium thermophilum capable of xylan hydrolysis (2018), Int. J. Biol. Macromol., 117, 342-349 .
[Dos Santos 2018] Dos Santos, Y.Q.; de Veras, B.O.; de Franca, A.F.J.; Gorlach-Lira, K.; Velasques, J.; Migliolo, L.; Dos Santos, E.A. A new salt-tolerant thermostable cellulase from a marine Bacillus sp. strain (2018), J. Microbiol. Biotechnol., 28, 1078-1085 .
[Schroeder 2018] Schroeder, C.; Burkhardt, C.; Busch, P.; Schirrmacher, G.; Claren, J.; Antranikian, G. Characterization of a theme C glycoside hydrolase family 9 endo-beta-glucanase from a biogas reactor metagenome (2018), Protein J., 37, 454-460 .
[Ma 2020] Ma, L.; Aizhan, R.; Wang, X.; Yi, Y.; Shan, Y.; Liu, B.; Zhou, Y.; Lue, X. Cloning and characterization of low-temperature adapted GH5-CBM3 endo-cellulase from Bacillus subtilis 1AJ3 and their application in the saccharification of switchgrass and coffee grounds (2020), AMB Express, 10, 42.